# glycogenin
KEGG ortholog K00750
Symbol: GYG1, GYG2
EC: 2.4.1.186

## Reactions catalysed
- UDP-glucose + Amylose <=> UDP + Amylose (R00292)
- UDP-glucose + Glycogenin <=> UDP + alpha-D-Glucosylglycogenin (R03681)

## Pathways
- Starch and sucrose metabolism (map00500)
- Metabolic pathways (map01100)
- Biosynthesis of secondary metabolites (map01110)

## Modules
- Glycogen biosynthesis, glucose-1P => glycogen/starch (M00854)

## Diseases
- Glycogen storage disease (H00069)
- Polyglucosan body myopathy (H01744)
- Muscle glycogen storage disease (H01762)
- Glycogen storage disease type XV (H01955)

## Functional classification
- KEGG Orthology (KO) > Brite Hierarchies > Protein families: metabolism > Glycosyltransferases
- Enzymes > 2. Transferases > 2.4  Glycosyltransferases > 2.4.1  Hexosyltransferases > 2.4.1.186  glycogenin glucosyltransferase
- Glycosyltransferases > Polysaccharide > Storage polysaccharide

## Genes in model organisms
- Homo sapiens (human): GYG1, GYG2
- Mus musculus (house mouse): Gyg1
- Drosophila melanogaster (fruit fly): Gyg
- Caenorhabditis elegans (nematode): gyg-1, gyg-2
- Saccharomyces cerevisiae (budding yeast): GLG2, GLG1
- Rattus norvegicus (rat): Gyg1
- Danio rerio (zebrafish): gyg1a, gyg1b, gyg2

## Cross-references
- GO: 0008466
- CAZy: GT8

## References
- Barbetti F et al. The human skeletal muscle glycogenin gene: cDNA, tissue expression and chromosomal localization. Biochem Biophys Res Commun 220:72-7 (1996) PMID:8602861
